Organism: Trichophyton equinum (strain ATCC MYA-4606 / CBS 127.97) (Horse ringworm fungus)

Member: Non-reducing polyketide synthase nscA, gene nscA, UniProt F2PWS5, EC 2.3.1.-
  Cofactors: pantetheine 4'-phosphate
  Function: Non-reducing polyketide synthase; part of the gene cluster that mediates the biosynthesis of neosartoricin B, a prenylated anthracenone that probably exhibits T-cell antiproliferative activity, suggestive of a physiological role as an immunosuppressive agent (PubMed:23758576). The non-reducing polyketide synthase nscA probably synthesizes and cyclizes the decaketide backbone (By similarity). The hydrolase nscB then mediates the product release through hydrolysis followed by spontaneous decarboxylation (By similarity). The prenyltransferase nscD catalyzes the addition of the dimethylallyl group to the aromatic C5 (By similarity). The FAD-dependent monooxygenase nscC is then responsible for the stereospecific hydroxylation at C2 (By similarity). Neosartoricin B can be converted into two additional compounds neosartoricins C and D (By similarity). Neosartoricin C is a spirocyclic compound that is cyclized through the attack of C3 hydroxyl on C14, followed by dehydration (By similarity). On the other hand, neosartoricin D is a further cyclized compound in which attack of C2 on C14 in neosartoricin C results in the formation of the acetal-containing dioxabicyclo-octanone ring (By similarity). Both of these compounds are novel and possibly represent related metabolites of the gene cluster (By similarity).
  Evidence for the pathway: curator inference (PMID:23758576)
Member: Lactamase-like protein nscB, gene nscB, UniProt F2PWS8, EC 3.1.-.-
  Cofactors: Zn(2+)
  Function: Lactamase-like protein; part of the gene cluster that mediates the biosynthesis of neosartoricin B, a prenylated anthracenone that probably exhibits T-cell antiproliferative activity, suggestive of a physiological role as an immunosuppressive agent (PubMed:23758576). The non-reducing polyketide synthase nscA probably synthesizes and cyclizes the decaketide backbone (By similarity). The hydrolase nscB then mediates the product release through hydrolysis followed by spontaneous decarboxylation (By similarity). The prenyltransferase nscD catalyzes the addition of the dimethylallyl group to the aromatic C5 (By similarity). The FAD-dependent monooxygenase nscC is then responsible for the stereospecific hydroxylation at C2 (By similarity). Neosartoricin B can be converted into two additional compounds neosartoricins C and D (By similarity). Neosartoricin C is a spirocyclic compound that is cyclized through the attack of C3 hydroxyl on C14, followed by dehydration (By similarity). On the other hand, neosartoricin D is a further cyclized compound in which attack of C2 on C14 in neosartoricin C results in the formation of the acetal-containing dioxabicyclo-octanone ring (By similarity). Both of these compounds are novel and possibly represent related metabolites of the gene cluster (By similarity).
  Evidence for the pathway: curator inference (PMID:23758576)
Member: FAD-dependent monooxygenase nscC, gene nscC, UniProt F2PWS7, EC 1.-.-.-
  Cofactors: FAD
  Function: FAD-dependent monooxygenase; part of the gene cluster that mediates the biosynthesis of neosartoricin B, a prenylated anthracenone that probably exhibits T-cell antiproliferative activity, suggestive of a physiological role as an immunosuppressive agent (PubMed:23758576). The non-reducing polyketide synthase nscA probably synthesizes and cyclizes the decaketide backbone (By similarity). The hydrolase nscB then mediates the product release through hydrolysis followed by spontaneous decarboxylation (By similarity). The prenyltransferase nscD catalyzes the addition of the dimethylallyl group to the aromatic C5 (By similarity). The FAD-dependent monooxygenase nscC is then responsible for the stereospecific hydroxylation at C2 (By similarity). Neosartoricin B can be converted into two additional compounds neosartoricins C and D (By similarity). Neosartoricin C is a spirocyclic compound that is cyclized through the attack of C3 hydroxyl on C14, followed by dehydration (By similarity). On the other hand, neosartoricin D is a further cyclized compound in which attack of C2 on C14 in neosartoricin C results in the formation of the acetal-containing dioxabicyclo-octanone ring (By similarity). Both of these compounds are novel and possibly represent related metabolites of the gene cluster (By similarity).
  Evidence for the pathway: curator inference (PMID:23758576)
Member: Prenyltransferase nscD, gene nscD, UniProt F2PWS6, EC 2.5.1.-
  Function: Prenyltransferase; part of the gene cluster that mediates the biosynthesis of neosartoricin B, a prenylated anthracenone that probably exhibits T-cell antiproliferative activity, suggestive of a physiological role as an immunosuppressive agent (PubMed:23758576). The non-reducing polyketide synthase nscA probably synthesizes and cyclizes the decaketide backbone (By similarity). The hydrolase nscB then mediates the product release through hydrolysis followed by spontaneous decarboxylation (By similarity). The prenyltransferase nscD catalyzes the addition of the dimethylallyl group to the aromatic C5 (By similarity). The FAD-dependent monooxygenase nscC is then responsible for the stereospecific hydroxylation at C2 (By similarity). Neosartoricin B can be converted into two additional compounds neosartoricins C and D (By similarity). Neosartoricin C is a spirocyclic compound that is cyclized through the attack of C3 hydroxyl on C14, followed by dehydration (By similarity). On the other hand, neosartoricin D is a further cyclized compound in which attack of C2 on C14 in neosartoricin C results in the formation of the acetal-containing dioxabicyclo-octanone ring (By similarity). Both of these compounds are novel and possibly represent related metabolites of the gene cluster (By similarity).
  Evidence for the pathway: curator inference (PMID:23758576)

Pathway: Secondary metabolite biosynthesis in Trichophyton equinum (strain ATCC MYA-4606 / CBS 127.97) (Horse ringworm fungus).
